# CYB5A
Organism: Homo sapiens
Identifier: P00167
Protein name: Cytochrome b5

Regulation collected from pathway and interaction resources:
- CYB5R3 (NADH-cytochrome b5 reductase 3) activates CYB5A [HPRD, Wang; PMID 2123873, 221468]
- AR (Androgen receptor) regulates transcription of CYB5A [HTRIdb; PMID 20610535]
- GATA6 (Transcription factor GATA-6) induces transcription of CYB5A [ExTRI, NTNU.Curated; PMID 15831526]
- NR5A1 (Steroidogenic factor 1) induces transcription of CYB5A [ExTRI, NTNU.Curated; PMID 15831526]
- hsa-miR-1247 targets the mRNA of CYB5A [miRTarBase; PMID 35887024]
- hsa-miR-223-3p targets the mRNA of CYB5A [miRTarBase; PMID 24078287]
- Binding partners, no direction known: CYCS [HPRD, SPIKE; PMID 199233, 9760250, 16713569]; CYP1A1 [HPRD, SPIKE; PMID 6102994, 16189514]

Intercellular roles and location: intracellular, transmembrane, transmembrane predicted